SynGO synapse annotation of Gpc6
Organism: Mus musculus
Type: Gene Ontology causal activity model
Rationale: The supplemental table S1 contains 1264 proteins identified in the PSD preparation (Synaptic junctional protein preparation). The heparin sulfate proteoglycan, currently a potential association with synapses, is based on two proteomic studies. Synaptic glypican receptors are identified (see above).. Experimental description: Briefly adult mouse brains (2-16 months, 20 animals, 10 g wet weight) were homogenized ... p. 915

Annotated activities:
1. activity of Gpc6 [cell fractionation, mass spectrometry: PMID 16452087]
   occurs in: synapse (part of brain) [PMID 16452087]

Gene products: Gpc6